Lactose degradation in Lacticaseibacillus rhamnosus (Lactobacillus rhamnosus)

Class: Carbohydrate metabolism

Sub-pathway: D-galactose 6-phosphate and beta-D-glucose from lactose 6-phosphate
Step 1 of 1: 6-phospho-beta-galactosidase, gene lacG, UniProt Q29ZJ1, EC 3.2.1.85
  a 6-phospho-beta-D-galactoside + H2O = D-galactose 6-phosphate + an alcohol [RHEA:24568]
  Evidence for the pathway: by sequence model
